MNXR195939: reaction in the MetaNetX namespace

Reaction: malvidin 3-O-beta-D-glucoside = delphinidin 3-O-beta-D-glucoside
Not balanced or not checked.
Compounds:
- malvidin 3-O-beta-D-glucoside (MNXM1364368; chebi:144782), C23H24O12, charge 0, SMILES COC1=CC(C2=[O+]C3=CC(O)=CC([O-])=C3C=C2O[C@@H]2O[C@H](CO)[C@@H](O)[C@H](O)[C@H]2O)=CC(OC)=C1O
- delphinidin 3-O-beta-D-glucoside (MNXM1368204; chebi:144776), C21H20O12, charge 0, SMILES [O-]C1=C2C=C(O[C@@H]3O[C@H](CO)[C@@H](O)[C@H](O)[C@H]3O)C(C3=CC(O)=C(O)C(O)=C3)=[O+]C2=CC(O)=C1

The same reaction in each source database:
- KEGG R06550: Delphinidin 3-O-glucoside <=> Malvidin 3-O-glucoside
